An enzyme

[Reaction]
* UDP-alpha-D-glucose + [(1->4)-alpha-D-glucosyl]n = UDP + [(1->4)-alpha-D-glucosyl]n+1

[Reactions in KEGG]
* 1,4-alpha-D-Glucan(n) + UDP-D-glucose <=> 1,4-alpha-D-Glucan(n+1) + UDP (R06051)
* UDP-glucose + Amylose <=> UDP + Amylose (R00292)

[Substrates]
* UDP-alpha-D-glucose; [(1->4)-alpha-D-glucosyl]n

[Products]
* UDP; [(1->4)-alpha-D-glucosyl]n+1

[Pathways]
* Starch and sucrose metabolism (map00500)
* Metabolic pathways (map01100)
* Biosynthesis of secondary metabolites (map01110)

Name of this enzyme: glycogen(starch) synthase
EC 2.4.1.11
Class: Transferases > Glycosyltransferases > Hexosyltransferases
Systematic name: UDP-alpha-D-glucose:glycogen 4-alpha-D-glucosyltransferase (configuration-retaining)
Also called: UDP-glucose---glycogen glucosyltransferase; glycogen (starch) synthetase; UDP-glucose-glycogen glucosyltransferase; UDP-glycogen synthase; UDPG-glycogen synthetase; UDPG-glycogen transglucosylase; uridine diphosphoglucose-glycogen glucosyltransferase; UDP-glucose:glycogen 4-alpha-D-glucosyltransferase

[Comment]
* The accepted name varies according to the source of the enzyme and the nature of its synthetic product (cf. EC 2.4.1.1, glycogen phosphorylase). Glycogen synthase from animal tissues is a complex of a catalytic subunit and the protein glycogenin. The enzyme requires glucosylated glycogenin as a primer; this is the reaction product of EC 2.4.1.186 (glycogenin glucosyltransferase). A similar enzyme utilizes ADP-glucose [EC 2.4.1.21, starch synthase (glycosyl-transferring)].

[Orthologs]
* glycogen synthase (GYS, K00693): human GYS1, GYS2; budding yeast GSY1, GSY2
* glycogen synthase (K16150)
* glycogen phosphorylase/synthase (K16153)

[History]
* EC 2.4.1.11 created 1961

[References]
* ALGRANATI ID and CABIB E. The synthesis of glycogen in yeast. Biochim Biophys Acta 43:141-2 (1960) PMID:13682402
* BASU DK and BACHHAWAT BK. Purification of uridine diphosphoglucose-glycogen transglucosylase from sheep brain. Biochim Biophys Acta 50:123-8 (1961) PMID:13687710
* Leloir LF and Cardini CE. UDPG-glycogen transglucosylase. In: Boyer PD, Lardy H, Myrback K (eds). The Enzymes. 2nd ed. Vol. 6. New York: Academic Press; 1962. p. 317-326.
* LELOIR LF and GOLDEMBERG SH. Synthesis of glycogen from uridine diphosphate glucose in liver. J Biol Chem 235:919-23 (1960) PMID:14415527
* Pitcher J et al. Glycogenin is the priming glucosyltransferase required for the initiation of glycogen biogenesis in rabbit skeletal muscle. Eur J Biochem 176:391-5 (1988) PMID:2970965
